Data on one enzyme class from the literature (BRENDA)
Substrates and products in Nostoc sp.: alpha-linolenic acid + O2 -> (10E,12E,14E)-9,16-dihydroxy-10,12,14-octadecatrienoic acid (preferred substrate) [Lang 2008]; linoleic acid + O2 -> (10E,12E)-9,14-dihydroxy-10,12-octadecadienoic acid [Lang 2008]
pH optimum in Nostoc sp.: 7-10 [Lang 2008]

Enzyme: EC 1.13.11.B1: 9,14-linoleate diol synthase.
Synonyms: All8020 protein, NspLOX
Protein in Nostoc sp.: all8020 (Q8YK97) (strain PCC 7120) [Lang 2008]

References:
[Lang 2008] Lang, I.; Goebel, C.; Porzel, A.; Heilmann, I.; Feussner, I. A lipoxygenase with linoleate diol synthase activity from Nostoc sp. PCC 7120 (2008), Biochem. J., 410, 347-357.